tbx16l (ZFIN:ZDB-GENE-980526-171)
GO-CAM causal activity model. Organism: Danio rerio.

Annotated activities:
- tbx16l acts causally upstream of or within somite development [PMID 28691257]
- tbx16l acts causally upstream of or within paraxial mesoderm formation [PMID 28691257]